Koduru2022 - Lactobacillus plantarum JDM1 (BioModels MODEL2210190007): Citrate cycle
Organism: Lactiplantibacillus plantarum JDM1
6 reactions and 11 genes.

1. Citrate lyase (CITL), EC 4.1.3.6
   Citrate => Acetate + Oxaloacetate  (cytosol)
   Genes: COBRAProtein160 [JDM1_RS04550] and COBRAProtein161 [JDM1_RS04555] and COBRAProtein162 [JDM1_RS04560] and COBRAProtein163 [JDM1_RS04565] and COBRAProtein164 [JDM1_RS04585]

2. malate dehydrogenase (MDH), EC 1.1.1.37
   L-Malate + NAD+ <=> H+ + NADH + Oxaloacetate  (cytosol)
   Genes: COBRAProtein470 [JDM1_RS12645] or COBRAProtein431 [JDM1_RS08970] or COBRAProtein429 [JDM1_RS04455]

3. malate dehydrogenase (MDH2), EC 1.1.99.16
   L-Malate + NADP+ <=> H+ + NADPH + Oxaloacetate  (cytosol)
   Genes: COBRAProtein2 [JDM1_RS05275]

4. 2-Oxoglutarate dehydrogenase complex (AKGDH), EC 1.8.1.4
   2-Oxoglutarate + CoA + NAD+ <=> CO2 + NADH + Succinyl-CoA  (cytosol)
   Genes: COBRAProtein41 [JDM1_RS08975]

5. fumarate reductase (NADH) (FRDx), EC 1.3.1.6
   Fumarate + H+ + NADH <=> NAD+ + Succinate  (cytosol)

6. Succinate dehydrogenase (SUCD1), EC 1.3.99.1
   FAD + Succinate <=> FADH2 + Fumarate  (cytosol)
   Genes: COBRAProtein265 [JDM1_RS06020]

Genes: COBRAProtein160, COBRAProtein161, COBRAProtein162, COBRAProtein163, COBRAProtein164, COBRAProtein470, COBRAProtein431, COBRAProtein429, COBRAProtein2, COBRAProtein265, COBRAProtein41